Signaling by Adrenomedullin mediated by ADM2 ligand activating CALCRL-RAMP3 receptor complex (Human)
GO-CAM causal activity model. Organism: Homo sapiens.
Gene products: ADCY6, ADM2, CALCRL, GNAS, RAMP3

Steps, upstream to downstream:
1. hormone activity, enabled by ADM2 [direct assay: PMID 32296767]
   input: CALCRL [PMID 17916776]
   occurs in: extracellular region [PMID 14615490]
   part of: adrenomedullin receptor signaling pathway [PMID 32296767]
   directly positively regulates (+) step 3 (CALCRL adrenomedullin receptor activity) [direct assay: PMID 32296767]
2. coreceptor activity, enabled by RAMP3 [direct assay: PMID 17916776]
   input: CALCRL [PMID 17916776]
   occurs in: plasma membrane [PMID 9620797]
   part of: adrenomedullin receptor signaling pathway (transports or maintains localisation of CALCRL) [PMID 17916776]
   directly positively regulates (+) step 3 (CALCRL adrenomedullin receptor activity) [direct assay: PMID 17916776]
3. adrenomedullin receptor activity, enabled by CALCRL [direct assay: PMID 32296767, PMID 9620797]
   input: GNAS [PMID 32296767]
   occurs in: plasma membrane [PMID 9620797]
   part of: adenylate cyclase-activating G protein-coupled receptor signaling pathway (part of adrenomedullin receptor signaling pathway) [PMID 32296767]
   directly positively regulates (+) step 4 (GNAS G protein activity) [direct assay: PMID 37963465]
4. G protein activity, enabled by GNAS [direct assay: PMID 17110384]
   occurs in: cytoplasmic side of plasma membrane [PMID 12135370]
   part of: adenylate cyclase-activating G protein-coupled receptor signaling pathway [PMID 17110384]
   directly positively regulates (+) step 5 (ADCY6 adenylate cyclase activity) [direct assay: PMID 17110384]
5. adenylate cyclase activity, enabled by ADCY6 [direct assay: PMID 17916776, PMID 23842570]
   output: 3',5'-cyclic AMP [PMID 17916776, PMID 23842570]
   part of: adenylate cyclase-activating G protein-coupled receptor signaling pathway [PMID 17110384]